aldehydo-N-glycolylneuraminate (cpd47809) in ModelSEED biochemistry

formula C11H18NO10, charge -1, mass 324.264; SMILES O=C(CO)N[C@@H]([C@@H](O)[C@H](O)[C@H](O)CO)[C@@H](O)CC(=O)C(=O)[O-]; InChIKey SUHQNCLNRUAGOO-KQCZLNONSA-M

Synonyms: (4S,5R,6R,7S,8R)-4,6,7,8,9-pentahydroxy-5-(2-hydroxyacetamido)-2-oxononanoate

MetaCyc CPD-24744

Formed in:
- N-glycolyl-alpha-neuraminate <=> aldehydo-N-glycolylneuraminate (rxn59745)
Consumed in:
- aldehydo-N-glycolylneuraminate <=> N-glycolyl-beta-neuraminate (rxn58528)
- aldehydo-N-glycolylneuraminate <=> Pyruvate + N-glycolyl-D-mannosamine (rxn60508)